bifemelane
Homo sapiens, Comparative Toxicogenomics Database, MeSH C031906

Bifemelane results in decreased activity of protein:
- KCNH2 (PMID 28551711)
